Ortholog: stage V sporulation protein B
KEGG ortholog K06409
Symbol: spoVB

## Functional classification
KEGG Orthology (KO) > Brite Hierarchies > Protein families: signaling and cellular processes > Transporters
Transporters > Other transporters > Electrochemical potential-driven transporters

## Genes in model organisms
Bacillus subtilis subsp. subtilis 168: spoVB

## Cross-references
COG: COG2244
TC: 2.A.66.2.14

## References
Popham DL and Stragier P. Cloning, characterization, and expression of the spoVB gene of Bacillus subtilis. J Bacteriol 173:7942-9 (1991) PMID:1744050
